feruloyltyramine
organism not stated, Comparative Toxicogenomics Database, MeSH C074004

Feruloyltyramine results in decreased activity of protein:
- PTGS1, PTGS2 (PMID 17319684)
